(R)-3-hydroxybutanoyl-[acp]  (Acyl carrier protein, acpP, UniProt P0A6A8)

Organism: Escherichia coli K-12

Function:
Carrier of the growing fatty acid chain in fatty acid biosynthesis.